# protein arginine phosphatase
KEGG ortholog K20201
Symbol: ywlE
EC: 3.9.1.2

Functional classification:
  KEGG Orthology (KO) > Not Included in Pathway or Brite > Unclassified: metabolism > Enzymes with EC numbers
  Enzymes > 3. Hydrolases > 3.9  Acting on phosphorus-nitrogen bonds > 3.9.1  Acting on phosphorus-nitrogen bonds (only sub-subclass identified to date) > 3.9.1.2  protein arginine phosphatase

Genes in model organisms:
  Bacillus subtilis subsp. subtilis 168: ywlE

Cross-references:
  COG: COG0394
  GO: 0098627

References:
  Trentini DB et al. Chasing Phosphoarginine Proteins: Development of a Selective Enrichment Method Using a Phosphatase Trap. Mol Cell Proteomics 13:1953-64 (2014) doi:10.1074/mcp.O113.035790
